Purine metabolism
Neuromodulatory Effects of Guanine-Based Purines in Health and Disease. Carla I. Tasca, et al. Front Cell Neurosci. 2018;12:376. PMC6232889, F1

Purine metabolism. The guanine nucleotides guanosine-5′-triphosphate (GTP), guanosine-5′-diphosphate (GDP) and guanosine-5′-monophosphate (GMP) are sequentially dephosphorylated by ecto-nucleotidases (i.e., Ecto-NTPDase and Ecto-5’-nucleotidase), thus generating guanosine. Guanosine is hydrolyzed by PNP generating the purine base guanine. By action of a guanine deaminase (GDA), guanine is converted into xanthine and subsequently to uric acid by the action of a xanthine oxidase. Adenine nucleotides are also hydrolyzed forming the nucleosides adenosine and inosine. The following nitrogenous bases, hypoxanthine, xanthine and uric acid, are formed intracellularly. Ecto-NTPDase, ecto-nucleotide diphosphohydrolase or apyrase; ADA, adenosine deaminase; AdoK, adenosine kinase; APRT, adenine phosphoribosyl transferase; HGPRT, hypoxanthine-guanine phosphoribosyl transferase; PNP, purine nucleoside phosphorylase. APRT and HGPRT are mainly involved in the intracellular salvage purines pathway.
